Relations of Homo sapiens SLC27A4 in HumanCyc, through Pathway Commons
Pathway Commons derived these pairs by rule from the database's reactions. Any PMIDs belong to those reactions, and may not test the pair.

SLC27A4 catalyses a step that follows the step catalysed by AANAT [PMID 9, 2009, 8661026, 10518211, 10722724, 12856180 and 7 more]; ABHD5 [PMID 15653672]; ACAA1 [PMID 15653672]; ACAT1 [PMID 15653672, 17371050]; ACAT2 [PMID 9, 2009, 10518211, 12856180, 15653672, 15733928 and 5 more]; ACOT1 [PMID 15653672, 16940157]; ACOT12 [PMID 9, 2009, 6109001, 10518211, 12856180, 15653672 and 7 more]; ACOT2 [PMID 15653672, 16940157]; ACOT4 [PMID 15653672, 16940157]; ACOT7 [PMID 15653672]; ACOT8 [PMID 15653672]; ACOT9 [PMID 15653672]; AGPAT1 [PMID 9, 2009, 838734, 10518211, 12856180, 15653672 and 5 more]; AGPAT2 [PMID 9, 2009, 10518211, 12856180, 15653672, 16357361 and 4 more]; AGPAT3 [PMID 15653672]; AGPAT4 [PMID 9, 2009, 10518211, 12856180, 15653672, 16357361 and 4 more]; AGPAT5 [PMID 9, 2009, 10518211, 12856180, 15653672, 16357361 and 4 more]; ALAS1 [PMID 2095458, 15653672]; ALAS2 [PMID 2095458, 15653672]; AWAT1 [PMID 15653672]; AWAT2 [PMID 15653672]; BAAT [PMID 9, 2009, 9153233, 10092594, 10518211, 10578051 and 16 more]; CERS1 [PMID 9872981, 15653672]; CERS2 [PMID 15653672, 18165233, 20110363]; CERS4 [PMID 12912983, 15653672].
SLC27A4 catalyses a step that follows the step catalysed by CERS5 [PMID 15653672, 16100120]; CERS6 [PMID 15653672, 15823095, 25295788]; CHAT [PMID 9, 2009, 10518211, 10861222, 12856180, 15653672 and 5 more]; CLYBL [PMID 15653672, 24334609]; COASY [PMID 9, 2009, 10518211, 11923312, 12856180, 15653672 and 5 more]; CPT1A [PMID 9, 44, 2009, 1988962, 3955080, 7551818 and 41 more]; CPT1B [PMID 9, 44, 2009, 1988962, 3955080, 7551818 and 41 more]; CPT1C [PMID 9, 44, 2009, 1988962, 3955080, 7551818 and 40 more]; CPT2 [PMID 9, 44, 2009, 1528846, 1988962, 3955080 and 41 more]; CRAT [PMID 12526798, 15653672]; CROT [PMID 10486279, 15653672]; CYP4F22 [PMID 15653672, 26056268]; DGAT1 [PMID 9, 2009, 10518211, 11481335, 12856180, 15653672 and 5 more]; DGAT2 [PMID 9, 2009, 10518211, 11481335, 12856180, 15653672 and 5 more]; DLAT [PMID 2198287, 15653672]; ELOVL1 [PMID 15653672, 23689133]; ELOVL2 [PMID 12371743, 15653672]; ELOVL4 [PMID 9, 2009, 10518211, 11138005, 12856180, 15189125 and 7 more]; ELOVL5 [PMID 10970790, 15653672]; ELOVL6 [PMID 11567032, 15653672]; ELOVL7 [PMID 15653672, 21959040]; FAR1 [PMID 15220348, 15653672]; FAR2 [PMID 15653672]; FASN [PMID 9, 2009, 2669958, 7567999, 9878842, 10518211 and 10 more]; GCAT [PMID 15653672].
SLC27A4 catalyses a step that follows the step catalysed by GLYAT [PMID 15653672]; GLYATL1 [PMID 15653672]; GLYATL2 [PMID 15653672]; GNPAT [PMID 9, 2009, 9459311, 9536089, 10518211, 12856180 and 6 more]; GNPNAT1 [PMID 9, 2009, 10518211, 12856180, 15653672, 16357361 and 4 more]; GPAM [PMID 15653672]; GPAT2 [PMID 15653672]; GPAT3 [PMID 15653672]; GPAT4 [PMID 9, 2009, 10518211, 12856180, 15653672, 16357361 and 4 more]; HGSNAT [PMID 15653672]; HIBCH [PMID 9, 2009, 8824301, 10518211, 12856180, 13457352 and 6 more]; HMGCR [PMID 9, 2009, 6833883, 10518211, 10698924, 12856180 and 8 more]; HMGCS1 [PMID 9, 2009, 1358203, 7913309, 10518211, 12856180 and 6 more]; HMGCS2 [PMID 9, 2009, 1358203, 7893153, 10518211, 12856180 and 6 more]; KAT2A [PMID 15653672, 29211711]; LCLAT1 [PMID 15653672]; LPCAT1 [PMID 15653672]; LPCAT2 [PMID 15653672]; LPCAT3 [PMID 15653672]; LPCAT4 [PMID 15653672]; LRAT [PMID 15653672]; MBOAT1 [PMID 15653672]; MBOAT2 [PMID 15653672]; MBOAT7 [PMID 15653672]; MOGAT1 [PMID 9, 2009, 10518211, 12856180, 15653672, 16357361 and 4 more].
SLC27A4 catalyses a step that follows the step catalysed by MOGAT2 [PMID 9, 2009, 10518211, 12856180, 15653672, 16357361 and 4 more]; MOGAT3 [PMID 15653672]; NAA20 [PMID 15653672, 18570629]; NAA25 [PMID 15653672, 18570629]; NAGS [PMID 7126172, 15653672]; NAT1 [PMID 15653672]; NAT2 [PMID 15653672]; NAT8 [PMID 15653672]; NMT1 [PMID 15653672]; NMT2 [PMID 15653672]; SAT1 [PMID 9, 2009, 7873553, 10518211, 12803540, 12856180 and 6 more]; SAT2 [PMID 9, 2009, 10518211, 12803540, 12856180, 15653672 and 5 more]; SOAT1 [PMID 9, 2009, 8407899, 9020103, 9857049, 10518211 and 8 more]; SOAT2 [PMID 9, 2009, 9756920, 10518211, 12856180, 15653672 and 5 more]; SPTLC1 [PMID 9, 2009, 9363775, 10518211, 12856180, 15653672 and 5 more]; SPTLC2 [PMID 9, 2009, 9363775, 10518211, 12856180, 15653672 and 5 more]; SPTLC3 [PMID 9363775, 15653672]; SPTSSA [PMID 9363775, 15653672].
SLC27A4 catalyses a step that precedes the step catalysed by AK1 [PMID 9, 2009, 10518211, 12856180, 15653672, 16357361 and 4 more]; AK2 [PMID 15653672]; AK3 [PMID 15653672]; AK4 [PMID 15653672]; AK5 [PMID 9, 2009, 9434148, 10215863, 10518211, 12856180 and 6 more]; AK7 [PMID 9, 2009, 10518211, 12856180, 15653672, 16357361 and 4 more]; AK8 [PMID 15653672]; AMPD1 [PMID 9, 2009, 1400401, 2345176, 10518211, 12856180 and 6 more]; AMPD2 [PMID 9, 2009, 1400401, 2345176, 7646062, 10518211 and 8 more]; AMPD3 [PMID 9, 2009, 1400401, 2345176, 10518211, 12856180 and 6 more]; NT5C1A [PMID 8967393, 11133996, 15653672]; NT5C1B [PMID 15653672]; NT5C2 [PMID 9, 2009, 10518211, 11133996, 12856180, 15653672 and 5 more]; NT5C3A [PMID 15653672]; NT5E [PMID 15653672].
SLC27A4 controls consumption of omega-hydroxytriacontanoate [PMID 15653672].